Oxidative phosphorylation in Streptomyces coelicolor (strain ATCC BAA-471 / A3(2) / M145)

Class: Energy metabolism

Member: Probable cytochrome c oxidase subunit 1-alpha, gene ctaD1 (SCO2155), UniProt Q9X813, EC 7.1.1.9
  4 Fe(II)-[cytochrome c] + O2 + 8 H(+)(in) = 4 Fe(III)-[cytochrome c] + 2 H2O + 4 H(+)(out) [RHEA:11436]
  Cofactors: Cu(2+), heme
  Location: Cell membrane; Multi-pass membrane protein
  Function: Cytochrome c oxidase is the component of the respiratory chain that catalyzes the reduction of oxygen to water. Subunits 1-3 form the functional core of the enzyme complex. CO I is the catalytic subunit of the enzyme. Electrons originating in cytochrome c are transferred via the copper A center of subunit 2 and heme A of subunit 1 to the bimetallic center formed by heme A3 and copper B (By similarity).
Member: Putative cytochrome c oxidase subunit 1-beta, gene ctaD2 (SCO7234), UniProt Q9K451, EC 7.1.1.9
  4 Fe(II)-[cytochrome c] + O2 + 8 H(+)(in) = 4 Fe(III)-[cytochrome c] + 2 H2O + 4 H(+)(out) [RHEA:11436]
  Cofactors: Cu(2+), heme
  Location: Cell membrane; Multi-pass membrane protein
  Function: Cytochrome c oxidase is the component of the respiratory chain that catalyzes the reduction of oxygen to water. Subunits 1-3 form the functional core of the enzyme complex. CO I is the catalytic subunit of the enzyme. Electrons originating in cytochrome c are transferred via the copper A center of subunit 2 and heme A of subunit 1 to the bimetallic center formed by heme A3 and copper B (By similarity).
